flavin biosynthesis I (bacteria)

Organism: Mus musculus
Source: MouseCyc (gene list; steps from MetaCyc)

Steps:
1. 4 H2O + GTP => 3 H+ + 2 phosphate + 2,5-diamino-6-(5-phospho-D-ribosylamino)pyrimidin-4(3H)-one + formate (EC 3.5.4.25; GTP-CYCLOHYDRO-II-RXN)
2. H+ + H2O + 2,5-diamino-6-(5-phospho-D-ribosylamino)pyrimidin-4(3H)-one => 5-amino-6-(5-phospho-D-ribosylamino)uracil + ammonium (EC 3.5.4.26; RIBOFLAVINSYNDEAM-RXN)
3. 5-amino-6-(5-phospho-D-ribosylamino)uracil + NADPH + H+ => 5-amino-6-(5-phospho-D-ribitylamino)uracil + NADP+ (EC 1.1.1.193; RIBOFLAVINSYNREDUC-RXN)
4. 5-amino-6-(5-phospho-D-ribitylamino)uracil + H2O => 5-amino-6-(D-ribitylamino)uracil + phosphate (EC 3.1.3.104; RIBOPHOSPHAT-RXN)
5. D-ribulose 5-phosphate => H+ + formate + 1-deoxy-L-glycero-tetrulose 4-phosphate (EC 4.1.99.12; DIOHBUTANONEPSYN-RXN)
6. 5-amino-6-(D-ribitylamino)uracil + 1-deoxy-L-glycero-tetrulose 4-phosphate => H+ + 6,7-dimethyl-8-(1-D-ribityl)lumazine + phosphate + 2 H2O (EC 2.5.1.78; LUMAZINESYN-RXN)
   follows step 4
7. H+ + 2 6,7-dimethyl-8-(1-D-ribityl)lumazine => 5-amino-6-(D-ribitylamino)uracil + riboflavin (EC 2.5.1.9; RIBOFLAVIN-SYN-RXN)
8. ATP + riboflavin => FMN + ADP + H+ (EC 2.7.1.26; RIBOFLAVINKIN-RXN)
9. FMN + ATP + H+ <=> FAD + diphosphate (EC 2.7.7.2; FADSYN-RXN)

Genes (2): Rfk, Flad1

Identifier: RIBOSYN2-PWY
Synonyms: riboflavin, FMN and FAD biosynthesis; vitamin B2 biosynthesis
Pathway class: Flavin Biosynthesis
Expected taxonomic range: Viridiplantae; Bacteria
Key reactions: riboflavin synthase
References: PMID 10940330, 15208317, 24123841, 7473709

Summary (from the reference record of this pathway):
Riboflavin is the precursor for the essential flavin cofactors FMN and FAD, which are used in a wide variety of redox reactions. Riboflavin is also known as vitamin B2, because it is an essential nutrient and can not be synthesized by mammals.

The biosynthesis of one riboflavin molecule requires one molecule of GTP and two molecules of D-ribulose 5-phosphate as substrates. The imidazole ring of GTP is hydrolytically opened, yielding a 4, 5-diaminopyrimidine which is converted to 5-amino-6-(D-ribitylamino)uracil by a sequence of deamination, side chain reduction and dephosphorylation. Condensation of 5-amino-6-(D-ribitylamino)uracil with 1-deoxy-L-glycero-tetrulose 4-phosphate obtained from D-ribulose 5-phosphate results in the formation of 6,7-dimethyl-8-(1-D-ribityl)lumazine. Dismutation of the lumazine derivative yields riboflavin and 5-amino-6-(D-ribitylamino)uracil, which is recycled in the pathway [PMID 10940330].

The riboflavin biosynthesis pathway and its enzymes are well understood, although the enzymes catalyzing the dephosphorylation of 5-amino-6-(5-phospho-D-ribitylamino)uracil has been identified only recently [PMID 24123841].

Several bifunctional enzymes are involved in this pathway in Escherichia coli and Bacillus subtilis. One bifunctional enzyme catalyzes the two steps required for converting 2,5-diamino-6-(5-phospho-D-ribosylamino)pyrimidin-4(3H)-one to 5-amino-6-(5-phospho-D-ribitylamino)uracil. Another such enzyme catalyzes the last two steps of the pathway, riboflavin kinase and FMN adenylyltransferase.

In addition, in both Escherichia coli and Bacillus subtilis riboflavin synthase/6,7-dimethyl-8-ribityllumazine synthase complex is a bifunctional enzyme complex that catalyzes the two steps leading from 5-amino-6-(D-ribitylamino)uracil and 1-deoxy-L-glycero-tetrulose 4-phosphate to riboflavin via 6,7-dimethyl-8-(1-D-ribityl)lumazine. This complex consists of a core of three α subunits and 60 β subunits arranged in an icosahedral capsid around the α trimer in the central core [PMID 7473709].

Different variations of the pathway are found in the different kingdoms of life. The enzymes catalyzing the fungal pathway are similar to the bacterial/plant ones, but there is a difference in the order in which they act. Two enzymatic steps are required to convert 2,5-diamino-6-(5-phospho-D-ribosylamino)pyrimidin-4(3H)-one to 5-amino-6-(5-phospho-D-ribitylamino)uracil - a demaination and a reduction. In bacteria and plants, the deaminase acts first, followed by the reductase (although both steps are catalyzed by a single bifunctional enzyme in some organisms) [PMID 15208317], while in fungi the reductase acts first, followed by the deaminase (see flavin biosynthesis III (fungi)). The archaeal pathway also differs in several steps (see flavin biosynthesis II (archaea)).
